Relations of Homo sapiens OLFML1 in Comparative Toxicogenomics Database, through Pathway Commons
Pathway Commons computed the links between genes from records about chemicals. Many just mean that two genes share a chemical or a treatment in the cited papers.

OLFML1 has its expression controlled by INS [PMID 28628672]; NOG [PMID 27188386].
OLFML1 has its state changed by CXCL8 [PMID 25435355, 28238931]; HSPA1A [PMID 25435355, 31730894].
OLFML1 is affected by 17beta-estradiol [PMID 20660070]; 3-isobutyl-1-methyl-7H-xanthine [PMID 28628672]; Arsenic [PMID 25304211]; Delta(9)-tetrahydrocannabinol [PMID 29691375]; aflatoxin B1 [PMID 27153756]; benzo[a]pyrene [PMID 21632981, 25435355, 27901495]; bis(2-ethylhexyl) phthalate [PMID 31163220]; bisphenol A [PMID 28628672]; bisphenol F [PMID 28628672]; calcitriol [PMID 26485663]; cyclosporin A [PMID 19770486, 25562108]; dexamethasone [PMID 28628672]; dorsomorphin [PMID 27188386]; doxorubicin [PMID 29803840]; entinostat [PMID 27188386]; folic acid [PMID 21867686]; fonofos [PMID 22847954]; hydroquinone O-beta-D-glucopyranoside [PMID 17103032]; indometacin [PMID 28628672]; kojic acid [PMID 16595896]; mercury dibromide [PMID 26272509, 27188386]; nickel atom [PMID 25583101]; parathion [PMID 22847954]; phenylmercury acetate [PMID 26272509, 27188386]; progesterone [PMID 20660070].
OLFML1 is affected by quercetin [PMID 21632981]; silicon dioxide [PMID 25895662]; sulforaphane [PMID 31838189]; terbufos [PMID 22847954]; valproic acid [PMID 23179753, 25979313, 26272509, 27188386].